MNXR196184: reaction in the MetaNetX namespace

Reaction: hexanoyl-CoA (MNXM1103616) + malonyl-CoA (MNXM1106093) + (E)-feruloyl-CoA (MNXM1369395) + H(+) (MNXM1) + H2O (WATER) = 1-Dehydro-[6]-gingerdione (MNXM1370802) + 2 CO2 (MNXM13) + 3 CoA (MNXM727276)
Mass and charge balanced.

The same reaction in each source database:
- KEGG R08797: Feruloyl-CoA + Malonyl-CoA + Hexanoyl-CoA + H2O <=> 1-Dehydro-[6]-gingerdione + 3 CoA + 2 CO2
